Compound: rRNA containing N6-methyladenine
KEGG compound C04154
Also called: rRNA(N6-methyladenine); N6-Methyladenine in rRNA

Properties
Formula: C11H16N5O7P(C5H8O6PR)n(C5H8O6PR)n

Reactions
S-Adenosyl-L-methionine + Adenine in rRNA <=> S-Adenosyl-L-homocysteine + rRNA containing N6-methyladenine (R07232, EC 2.1.1.181)

Comment
Generic compound in reaction hierarchy

Cross-references
PubChem: 6838
